# SOX17 (SRY-box transcription factor 17)

Organism: Homo sapiens
Source: OmniPath curated transcription factor targets

Targets, with the resources that list them (6):
- CSNK1A1 (casein kinase 1 alpha 1): CollecTRI, DoRothEA, ExTRI, NTNU.Curated, TRRUST; PMID 24407731
- FN1 (fibronectin 1): CollecTRI, DoRothEA, ExTRI, NTNU.Curated, TRRUST; PMID 24407731
- HNF4A (hepatocyte nuclear factor 4 alpha): CollecTRI, DoRothEA, TRRUST; PMID 22068426
- MACC1 (MET transcriptional regulator MACC1): CollecTRI, DoRothEA, ExTRI, NTNU.Curated, TRRUST; PMID 24407731
- NFAT5 (nuclear factor of activated T cells 5): CollecTRI, DoRothEA, ExTRI, NTNU.Curated, TRRUST; PMID 24407731
- SERBP1 (SERPINE1 mRNA binding protein 1): CollecTRI, DoRothEA, ExTRI, NTNU.Curated, TRRUST; PMID 24407731
